N-(1-deoxy-D-fructos-1-yl)-L-valine (cpd46337) in ModelSEED biochemistry

formula C11H21NO7, charge 0, mass 279.289; SMILES CC(C)[C@H]([NH2+]CC(=O)[C@@H](O)[C@H](O)[C@H](O)CO)C(=O)[O-]; InChIKey JEQHVKBNRPNQDY-UTINFBMNSA-N

Synonyms: fructosylvaline

MetaCyc CPD-25236

Formed in:
- L-Valine + D-Glucose <=> H2O + N-(1-deoxy-D-fructos-1-yl)-L-valine (rxn57834)
Consumed in:
- O2 + N-(1-deoxy-D-fructos-1-yl)-L-valine => H2O2 + H+ + 3-methyl-2-[(E)-[(3S,4R,5R)-3,4,5,6-tetrahydroxy-2-oxohexylidene]amino]butanoate (rxn57011)
- H2O + O2 + N-(1-deoxy-D-fructos-1-yl)-L-valine => H2O2 + L-Valine + D-glucosone (rxn58874)